Pathway figure: Human inherited and mouse experimental defects in the cholesterol biosynthesis pathway that cause myelin disorders
Paper: Lipid metabolism in myelinating glial cells: lessons from human inherited disorders and mouse models. Roman Chrast, et al. J Lipid Res. 2011 Mar;52(3):419-434. PMC3035679, Fig. 3
Possible Homo sapiens genes, matched automatically to the figure's text: DHCR7, ABCA1, CYP27A1

Caption: Human inherited and mouse experimental defects in the cholesterol biosynthesis pathway that cause myelin disorders. Solid line arrows depict a direct link between two steps, dashed line arrows imply intermediate steps that are not shown. Dark gray ovals show the positions of human disease genes; light gray oval shows the position of mutated genes in experimental mouse models. Sqs, squalene synthase; DHCR7, sterol delta-7-reductase; SLOS, Smith-Lemli-Opitz syndrome; CYP27A1, sterol 27-hydroxylase; CTX, Cerebrotendinous xanthomatosis; ABC1, ATP-binding cassette transporter A1; TD, Tangier disease.
